Pathway: ubiquinone biosynthesis
Organism: Coxiella burnetii (strain CbuK_Q154) (Coxiella burnetii (strain Q154))

Class: Cofactor biosynthesis

Member: 4-hydroxybenzoate octaprenyltransferase, gene ubiA (CbuK_1999), UniProt B6J612, EC 2.5.1.39
  all-trans-octaprenyl diphosphate + 4-hydroxybenzoate = 4-hydroxy-3-(all-trans-octaprenyl)benzoate + diphosphate [RHEA:27782]
  Cofactors: Mg(2+)
  Location: Cell inner membrane; Multi-pass membrane protein
  Function: Catalyzes the prenylation of para-hydroxybenzoate (PHB) with an all-trans polyprenyl group. Mediates the second step in the final reaction sequence of ubiquinone-8 (UQ-8) biosynthesis, which is the condensation of the polyisoprenoid side chain with PHB, generating the first membrane-bound Q intermediate 3-octaprenyl-4-hydroxybenzoate.
  Evidence for the pathway: by sequence model
Member: Ubiquinone/menaquinone biosynthesis C-methyltransferase UbiE, gene ubiE (CbuK_2068), UniProt B6J676, EC 2.1.1.163, 2.1.1.201
  a 2-demethylmenaquinol + S-adenosyl-L-methionine = a menaquinol + S-adenosyl-L-homocysteine + H(+) [RHEA:42640]
  a 2-methoxy-6-(all-trans-polyprenyl)benzene-1,4-diol + S-adenosyl-L-methionine = a 5-methoxy-2-methyl-3-(all-trans-polyprenyl)benzene-1,4-diol + S-adenosyl-L-homocysteine + H(+) [RHEA:28286]
  Evidence for the pathway: by sequence model
Member: Ubiquinone biosynthesis O-methyltransferase, gene ubiG (CbuK_0546), UniProt B6J5Y2, EC 2.1.1.222, 2.1.1.64
  a 3-demethylubiquinol + S-adenosyl-L-methionine = a ubiquinol + S-adenosyl-L-homocysteine + H(+) [RHEA:44380]
  a 3-(all-trans-polyprenyl)benzene-1,2-diol + S-adenosyl-L-methionine = a 2-methoxy-6-(all-trans-polyprenyl)phenol + S-adenosyl-L-homocysteine + H(+) [RHEA:31411]
  Evidence for the pathway: by sequence model
